MNXR100581: Histidine decarboxylase

Reaction: L-histidine + H(+) = CO2 + histamine
Mass and charge balanced.
Compounds:
- L-histidine (MNXM1107769; chebi:57595), C6H9N3O2, charge 0, SMILES [NH3+][C@@H](CC1=CNC=N1)C(=O)[O-]
- H(+) (MNXM1; mnx:PROTON), H, charge 1, SMILES [H+]
- CO2 (MNXM13; chebi:16526), CO2, charge 0, SMILES O=C=O
- histamine (MNXM635; chebi:58432), C5H10N3, charge 1, SMILES [NH3+]CCC1=CNC=N1
EC numbers: 4.1.1.22 (histidine decarboxylase); 4.1.1.28 (aromatic-L-amino-acid decarboxylase)

The same reaction in each source database:
- BiGG HDC (Histidine decarboxylase): CO2 CO2 + Histamine extracellular = 2 H+ + L-Histidine
- BiGG HISDC (Histidine decarboxylase): CO2 CO2 + Histamine extracellular = H+ + L-Histidine
- KEGG R01167 (L-histidine carboxy-lyase (histamine-forming)): L-Histidine <=> Histamine + CO2
- MetaCyc HISTIDINE-DECARBOXYLASE-RXN: L-histidine + H+ => histamine + CO2
- Rhea 20840: L-histidine + H(+) = histamine + CO2
- SABIO-RK 1405: L-Histidine = CO2 + Histamine
- ModelSEED rxn00866 (L-histidine carboxy-lyase (histamine-forming); L-Histidine carboxy-lyase; L-histidine carboxy-lyase; L-histidine decarboxylase; R01167; histidine decarboxylase): H+ + L-Histidine = CO2 + Histamine
- ModelSEED rxn32344 (L-histidine carboxy-lyase (histamine-forming); L-Histidine carboxy-lyase; L-histidine carboxy-lyase; L-histidine decarboxylase; histidine decarboxylase; rxn629_p): H+ + L-Histidine = CO2 + Histamine
- ModelSEED rxn32347 (L-histidine carboxy-lyase (histamine-forming); L-Histidine carboxy-lyase; L-histidine carboxy-lyase; L-histidine decarboxylase; histidine decarboxylase; rxn629_m): H+ + L-Histidine = CO2 + Histamine
- VMH HISDC: h + L-histidine => Carbon dioxide + Histamine
